Pathway: (S)-allantoin degradation
Organism: Salmonella paratyphi A (strain ATCC 9150 / SARB42)

Class: Nitrogen metabolism

Member: Ureidoglycolate lyase, gene allA (SPA2207), UniProt Q5PCF4, EC 4.3.2.3
  (S)-ureidoglycolate = urea + glyoxylate [RHEA:11304]
  Cofactors: Ni(2+)
  Function: Catalyzes the catabolism of the allantoin degradation intermediate (S)-ureidoglycolate, generating urea and glyoxylate. Involved in the utilization of allantoin as nitrogen source.
  Evidence for the pathway: by sequence model

Sub-pathway: allantoate from (S)-allantoin
Step 1 of 1: Allantoinase, gene allB (SPA2200), UniProt Q5PCG0, EC 3.5.2.5
  (S)-allantoin + H2O = allantoate + H(+) [RHEA:17029]
  Cofactors: Zn(2+)
  Function: Catalyzes the conversion of allantoin (5-ureidohydantoin) to allantoic acid by hydrolytic cleavage of the five-member hydantoin ring.
  Evidence for the pathway: by sequence model
